Left side:
- (9Z)-17-[(6-O-acetyl-beta-D-glucosyl-(1->2)-6-O-acetyl-beta-D-glucosyl)oxy]-octadecenoate-6-O-acetyl-beta-D-glucosyl-(1->2)-6-O-acetyl-beta-D-glucoside [17-[(6-O-acetyl-β-D-glucosyl-(1→2)-6-O-acetyl-β-D-glucosyl)oxy]-oleate-6-O-acetyl-β-D-glucosyl-(1→2)-6-O-acetyl-β-D-glucoside]: CHEBI:235373; formula C50H82O27, charge 0; SMILES CC(=O)OC[C@H]1O[C@@H](O[C@H]2[C@H](OC(C)CCCCCC/C=C\CCCCCCCC(=O)O[C@H]3O[C@H](COC(C)=O)[C@@H](O)[C@H](O)[C@H]3O[C@@H]3O[C@H](COC(C)=O)[C@@H](O)[C@H](O)[C@H]3O)O[C@H](COC(C)=O)[C@@H](O)[C@@H]2O)[C@H](O)[C@@H](O)[C@@H]1O
Right side:
- 6',6''-diacetyl-beta-sophorose [6',6''-diacetyl-β-sophorose]: CHEBI:235374; formula C16H26O13, charge 0; SMILES CC(=O)OC[C@H]1O[C@@H](O[C@@H]2[C@@H](O)[C@H](O)[C@@H](COC(C)=O)O[C@H]2O)[C@H](O)[C@@H](O)[C@@H]1O
- (9Z)-17-[(6-O-acetyl-beta-D-glucosyl-(1->2)-6-O-acetyl-beta-D-glucosyl)oxy]-octadec-9-eno-1,4''-lactone [(9Z)-17-[(6-O-acetyl-beta-D-glucosyl-(1→2)-6-O-acetyl-beta-D-glucosyl)oxy]-octadec-9-eno-1,4''-lactone]: CHEBI:144063; formula C34H56O14, charge 0; SMILES CC(=O)OC[C@H]1O[C@H]2OC(C)CCCCCC/C=C\CCCCCCCC(=O)O[C@H]3[C@H](O)[C@@H](O)[C@H](O[C@@H]2[C@@H](O)[C@@H]1O)O[C@@H]3COC(C)=O
Reaction SMILES (left to right): CC(=O)OC[C@H]1O[C@@H](O[C@H]2[C@H](OC(C)CCCCCC/C=C\CCCCCCCC(=O)O[C@H]3O[C@H](COC(C)=O)[C@@H](O)[C@H](O)[C@H]3O[C@@H]3O[C@H](COC(C)=O)[C@@H](O)[C@H](O)[C@H]3O)O[C@H](COC(C)=O)[C@@H](O)[C@@H]2O)[C@H](O)[C@@H](O)[C@@H]1O>>CC(=O)OC[C@H]1O[C@@H](O[C@@H]2[C@@H](O)[C@H](O)[C@@H](COC(C)=O)O[C@H]2O)[C@H](O)[C@@H](O)[C@@H]1O.CC(=O)OC[C@H]1O[C@H]2OC(C)CCCCCC/C=C\CCCCCCCC(=O)O[C@H]3[C@H](O)[C@@H](O)[C@H](O[C@@H]2[C@@H](O)[C@@H]1O)O[C@@H]3COC(C)=O
Status: approved, chemically balanced.

Enzymes curated in Swiss-Prot (1 proteins, 1 organisms):
- Starmerella bombicola (Yeast) (Candida bombicola): sble, Sophorolipid transesterase (S5ZJC7; physiological direction left-to-right; experimental; PMID:38937850, PMID:39143561)

Literature: PMID:38937850

These participants make up RHEA:86079: (9Z)-17-[(6-O-acetyl-beta-D-glucosyl-(1->2)-6-O-acetyl-beta-D-glucosyl)oxy]-octadecenoate-6-O-acetyl-beta-D-glucosyl-(1->2)-6-O-acetyl-beta-D-glucoside = 6',6''-diacetyl-beta-sophorose + (9Z)-17-[(6-O-acetyl-beta-D-glucosyl-(1->2)-6-O-acetyl-beta-D-glucosyl)oxy]-octadec-9-eno-1,4''-lactone
